Organism: Homo sapiens
Source: Exocarta, tissue

Members (141):
- ACTA1, AKR1B1, AKT1, ALDH5A1, ALDOA, ANXA6, ARPC5L, ARRDC1, BGN, C3, CA2, CAND1, CAPZA2, CCT2, CCT3, CCT4, CD44, CD63, CD82, CD9, CKMT1A, CLIC1, CLTC, COL6A1, COPA, CPNE1, CRYZ, DAG1, DLD, EFEMP1, EFNB1, EGFR, EIF3CL, EIF4B, ENO1, EPHB2, ETFB, FBLN2, FLNA, FLNB, FLOT2, FTH1, G6PD, GAPDH, GAS6, GNAS, GNB2, GSN, H1-5, H3C11
- HADHA, HLA-C, HNRNPA2B1, HNRNPA3, HNRNPK, HPRT1, HPX, HSP90AA1, HSPA8, HSPB1, HSPD1, HTRA1, ICAM1, ITGA2, ITGB1, ITIH4, KRT17, KRT18, KRT8, LAMA5, LAMB2, LAP3, LCP1, LDHA, LDHB, LTBP4, MACROH2A1, MAP4, MCM3, MDH1, MDH2, MFGE8, MVP, NID1, NPEPPS, PA2G4, PARK7, PARP1, PCBP1, PDCD6IP, PDIA4, PDLIM1, PFKL, PFN2, PGLS, PGM2, PIK3CA, PLEC, PPIA, PRDX1
- PRDX2, PRDX5, PRDX6, PRKDC, PRMT1, PRPF8, PRSS23, PSMB3, PSMC3, PSMC4, PTGFRN, PTMA, PXDN, RAB1A, RAC1, RPN2, RPS19, RUVBL1, SCAMP3, SDCBP, SERPINH1, SLC3A2, SOD1, SRM, STAT1, TARS1, TF, TGFBI, THBS1, TIMP1, TKT, TLN1, TSG101, TYMP, VARS1, VAT1, VCP, VDAC2, VIM, WDR1, YWHAQ

Category: Nasopharyngeal carcinoma cells